tryptophan 7-halogenase (EC 1.14.19.9): catalytic mechanism

Tryptophan 7-halogenase catalyses the chlorination of free tryptophan to 7-chlorotryptophan, which is the first step in the synthesis of the antibiotic pyrrolnitrin. Enzyme-catalysed chlorination of organic compounds in the laboratory remains a challenge, thus understanding the reaction mechanism of tryptophan 7-halogenase is important.
Reference protein: Tryptophan 7-halogenase PrnA, prnA (P95480) of Pseudomonas fluorescens
Reaction: chloride (CHEBI:17996) + FADH2(2-) (CHEBI:58307) + L-tryptophan zwitterion (CHEBI:57912) + dioxygen (CHEBI:15379) => 7-chloro-L-tryptophan zwitterion (CHEBI:58713) + FAD(3-) (CHEBI:57692) + 2 water (CHEBI:15377)

Mechanism proposal 1 (rating 3 of 3): In the FAD binding site, FADH2 reacts with molecular oxygen and subsequently with chlorine to form hypochlorous acid (HOCl). HOCl moves through a tunnel in the enzyme and becomes activated (Lys79) in order to chlorinate the substrate in the tryptophan binding site. The chlorine atom is inserted forming an arenium ion (Wheland intermediate). Proton removal of this reactive intermediate by Glu346 leads to the formation of the 7-chlorotryptophan product. The mechanism is regioselective. An alternative is the electrophilic attack performed by a preliminarily formed Lys79-bound chloramine. However, chloramines are milder chlorinating agents than HOCl and not sufficient for the reaction.
Step 1. NADPH donates a hydride to FAD. Mechanism inferred by curator.
Step 2. Proton-coupled electron transfer (PCET) from FADH- to molecular oxygen and to the C4a-carbon atom of the isoalloxazine ring, leading to formation of FADH• and OOH• radicals. Inferred by curator.
Step 3. FADH• and OOH• radicals colligate, in which each of the molecular fragments donate one of the bonding electrons, resulting in formation of C4a-hydroperoxyflavin (C4aOOH) intermediate. Inferred by curator.
Step 4. A chloride anion makes a nucleophilic attack on the flavin peroxide yielding hypochlorous acid (HClO) and C(4a) hydroxyflavin.
Step 5. Dehydration of C(4a) hydroxyflavin gives oxidised FAD (not shown). HOCl formed in the FAD binding site moves through a tunnel in the enzyme and becomes activated to chlorinate the substrate in the tryptophan binding site.
Step 6. A hydrogen bonding interaction between HOCl and Lys79 activates HOCl by increasing its electrophilicity. The chlorine atom is inserted and forms a Wheland intermediate.
Step 7. Deprotonation of the Wheland intermediate by Glu346 forms the product. This is rate-limiting.
Chemical components: colligation, inferred reaction step, overall product formed, bimolecular nucleophilic substitution, hydride transfer, rate-determining step, electron transfer, dehydration, radical formation, aromatic bimolecular electrophilic addition, cofactor used, aromatic bimolecular elimination, intermediate formation, proton transfer, radical termination
References: Mechanistic Insights into the Reaction of Chlorination of Tryptophan Catalyzed by Tryptophan 7-Halogenase. (PMID:29234124); Same Substrate, Many Reactions: Oxygen Activation in Flavoenzymes. (PMID:29323892); Enzymatic Halogenation and Dehalogenation Reactions: Pervasive and Mechanistically Diverse. (PMID:28106994)

Catalytic residues:
- Lys79 (Lys79 in PDB 2ar8 chain A, CATH 3.50.50.60): activator, hydrogen bond donor, proton donor
- Glu346 (Glu346 in PDB 2ar8 chain A, CATH 3.50.50.60): proton acceptor
